CXCL12
Type: protein
Organism: Homo sapiens
Identifier: P48061
Protein name: Stromal cell-derived factor 1

Curated causal relations that act on it:
1. SNAI2 (Zinc finger protein SNAI2) increases the expression of CXCL12 by transcriptional regulation (indirect).
  Evidence (PMID 22074556; Homo sapiens, prostate cancer cell line): We demonstrated that forced expression of SLUG elevated CXCR4 and CXCL12 expression in human prostate cancer cell lines PC3, DU145, 22RV1, and LNCaP; conversely, reduced expression of SLUG by shRNA downregulated CXCR4 and CXCL12 expression at RNA and protein levels in prostate cancer cells.
2. hsa-miR-1-5p (microRNA) represses the expression of CXCL12 by post transcriptional regulation.
  Evidence (PMID 21752897; Homo sapiens, thyroid cancer cell): We also show that miR-1 transfection down-regulates the luciferase activity of a reporter construct carrying the 3′-UTR-CXCR4 or 3′-UTR-SDF-1α sequence.
3. hsa-miR-101-5p (microRNA) represses the expression of CXCL12 by post transcriptional regulation.
  Evidence (PMID 26349988; Homo sapiens, A-549 cell): MiR-101 suppressed the transcription activity of the CXCL12 gene by targeting the binding site in the 3'UTR of CXCL12 mRNA independently.   We observed that upon transfection with miR-101, the expression of CXCL12 protein and mRNA were both decreased. Collectively, these findings suggest that miR-101 regulates the expression of CXCL12 post-transcriptionally.
4. hsa-mir-126-5p (microRNA) represses the expression of CXCL12 by post transcriptional regulation.
  Evidence (PMID 25015105; Homo sapiens, LAMA-84 cell): In this study, we show that miR-126 transferred to endothelial cells via LAMA84 exosomes directly targets the 3' UTR of CXCL12 and VCAM1 mRNA, significantly down-regulating the expression and function of both proteins.